manganese oxidation II (MetaCyc pathway)

2 reactions in ModelSEED biochemistry, ordered through shared intermediates.

1. 12 H+ + 4 Manganese(IV) oxide => 6 H2O + O2 + 4 Manganese(3+)
  RXN-11645.c, rxn22016
2. O2 + 4 Mn2+ + 4 H+ => 2 H2O + 4 Manganese(3+)
  manganoxidase, rxn22017; EC 1.11.1.13, 1.16.3.-, 2.4.1.25, 2.4.1.8, 3.2.1.20, 4.2.1.131

Classes: Manganese Oxidation; Inorganic Nutrient Metabolism; Degradation/Utilization/Assimilation